ergosterol biosynthesis

Organism: Saccharomyces cerevisiae S288C
Source: YeastPathways SGD 22.5

Steps:
1. dimethylallyl diphosphate + isopentenyl diphosphate => diphosphate + geranyl diphosphate (EC 2.5.1.1; GPPSYN-RXN)
   enzyme: dimethylallyltransferase, encoded by ERG20 (YJL167W); evidence: experimental, PMID 2681213
2. geranyl diphosphate + isopentenyl diphosphate => diphosphate + (2E,6E)-farnesyl diphosphate (EC 2.5.1.10; FPPSYN-RXN)
   enzyme: ω,E,E-farnesyl diphosphate synthase, encoded by ERG20 (YJL167W); evidence: experimental, PMID 2681213
3. 2 (2E,6E)-farnesyl diphosphate => presqualene diphosphate + diphosphate (EC 2.5.1.103; RXN-12263)
   enzyme: farnesyl-diphosphate:farnesyl-diphosphate farnesyltransferase, encoded by ERG9 (YHR190W); Km (2E,6E)-farnesyl diphosphate 2.5 µM; evidence: experimental, PMID 3805037, 8239656, 3277535
4. presqualene diphosphate + NAD(P)H + H+ => squalene + NAD(P)+ + diphosphate (EC 2.5.1.21; RXN66-281)
   enzyme: presqualene diphosphate:farnesyl-diphosphate farnesyltransferase, encoded by ERG9 (YHR190W); Km NAD(P)H 4 µM; evidence: experimental, PMID 3805037, 8239656
5. squalene + oxygen + a reduced [NADPH-hemoprotein reductase] => (3S)-2,3-epoxy-2,3-dihydrosqualene + H2O + an oxidized [NADPH-hemoprotein reductase] (EC 1.14.14.17; SQUALENE-MONOOXYGENASE-RXN)
   enzyme: squalene,hydrogen-donor:oxygen oxidoreductase (2,3-epoxidizing), encoded by ERG1 (YGR175C); cofactors: FAD, NADPH; inhibited by terbinafine; evidence: experimental, PMID 8358382
6. (3S)-2,3-epoxy-2,3-dihydrosqualene => lanosterol (EC 5.4.99.7; LANOSTEROL-SYNTHASE-RXN)
   enzyme: lanosterol synthase, encoded by ERG7 (YHR072W); Km (3S)-2,3-epoxy-2,3-dihydrosqualene 35 µM; evidence: experimental, PMID 1731628
7. lanosterol + 3 oxygen + 3 NADPH + 2 H+ => 4,4-dimethyl-cholesta-8,14,24-trienol + formate + 3 NADP+ + 4 H2O (EC 1.14.13.70; RXN3O-130)
   no enzyme is linked to this step in the database
8. 4,4-dimethyl-cholesta-8,14,24-trienol + NADPH + H+ => 4,4-dimethylzymosterol + NADP+ (EC 1.3.1.70; RXN66-306)
   enzyme: C-14 sterol reductase, encoded by ERG24 (YNL280C); inhibited by fenpropimorph; evidence: experimental, PMID 1418625
9. 4,4-dimethylzymosterol + 2 ferrocytochrome b5 + oxygen + 2 H+ => 4α-hydroxymethyl-4β-methyl-5α-cholesta-8,24-dien-3β-ol + 2 ferricytochrome b5 + H2O (EC 1.14.13.72; RXN66-310)
   enzyme: 4,4-dimethylzymosterol,NAD(P)H:oxygen oxidoreductase (hydroxylating), encoded by ERG25 (YGR060W); evidence: experimental, PMID 8552601
10. 4α-hydroxymethyl-4β-methyl-5α-cholesta-8,24-dien-3β-ol + 2 ferrocytochrome b5 + oxygen + 2 H+ => 4α-formyl-4β-methyl-5α-cholesta-8,24-dien-3β-ol + 2 ferricytochrome b5 + 2 H2O (EC 1.14.13.72; RXN66-311)
   enzyme: 4α-hydroxymethyl-4β-methyl-5α-cholesta-8,24-dien-3β-ol,NAD(P)H:oxygen oxidoreductase (hydroxylating), encoded by ERG25 (YGR060W); evidence: experimental, PMID 8552601
11. 4α-formyl-4β-methyl-5α-cholesta-8,24-dien-3β-ol + 2 ferrocytochrome b5 + oxygen + H+ => 4α-carboxy-4β-methyl-5α-cholesta-8,24-dien-3β-ol + 2 ferricytochrome b5 + H2O (EC 1.14.13.72; RXN66-312)
   enzyme: 4α-formyl-4β-methyl-5α-cholesta-8,24-dien-3β-ol,NAD(P)H:oxygen oxidoreductase (hydroxylating), encoded by ERG25 (YGR060W); evidence: experimental, PMID 8552601
12. 4α-carboxy-4β-methyl-5α-cholesta-8,24-dien-3β-ol + NAD(P)+ => 3-dehydro-4-methylzymosterol + NAD(P)H + CO2 (EC 1.1.1.170; RXN66-313)
   enzyme: 4α-carboxy-4β-methyl-5α-cholesta-8,24-dien-3β-ol:NAD(P)+ 3-oxidoreductase (decarboxylating), encoded by ERG26 (YGL001C); evidence: experimental, PMID 9811880
13. H+ + 3-dehydro-4-methylzymosterol + NADPH => 4α-methyl-zymosterol + NADP+ (EC 1.1.1.270; RXN66-314)
   enzyme: 3-keto-4-methylzymosterol reductase, encoded by ERG27 (YLR100W); evidence: experimental, PMID 10535978
14. 4α-methyl-zymosterol + 2 ferrocytochrome b5 + oxygen + 2 H+ => 4α-hydroxymethyl-5α-cholesta-8,24-dien-3β-ol + 2 ferricytochrome b5 + H2O (EC 1.14.13.72; RXN66-315)
   enzyme: 4-α-methylzymosterol,NAD(P)H:oxygen oxidoreductase (hydroxylating), encoded by ERG25 (YGR060W); evidence: experimental, PMID 8552601
15. 4α-hydroxymethyl-5α-cholesta-8,24-dien-3β-ol + 2 ferrocytochrome b5 + oxygen + 2 H+ => 4α-formyl-5α-cholesta-8,24-dien-3β-ol + 2 ferricytochrome b5 + 2 H2O (EC 1.14.13.72; RXN66-316)
   enzyme: 4α-hydroxymethyl-5α-cholesta-8,24-dien-3β-ol,NAD(P)H:oxygen oxidoreductase (hydroxylating), encoded by ERG25 (YGR060W); evidence: experimental, PMID 8552601
16. 4α-formyl-5α-cholesta-8,24-dien-3β-ol + 2 ferrocytochrome b5 + oxygen + H+ => 4α-carboxy-5α-cholesta-8,24-dien-3β-ol + 2 ferricytochrome b5 + H2O (EC 1.14.13.72; RXN66-317)
   enzyme: 4α-formyl-5α-cholesta-8,24-dien-3β-ol,NAD(P)H:oxygen oxidoreductase (hydroxylating), encoded by ERG25 (YGR060W); evidence: experimental, PMID 8552601
17. 4α-carboxy-5α-cholesta-8,24-dien-3β-ol + NAD(P)+ => zymosterone + NAD(P)H + CO2 (EC 1.1.1.170; RXN66-318)
   enzyme: 4α-carboxy-5α-cholesta-8,24-dien-3β-ol:NAD(P)+ 3-oxidoreductase (decarboxylating), encoded by ERG26 (YGL001C); evidence: experimental, PMID 9811880
18. H+ + zymosterone + NADPH => zymosterol + NADP+ (EC 1.1.1.270; RXN66-319)
   enzyme: 5α-cholesta-8,24-dien-3-one reductase, encoded by ERG27 (YLR100W); evidence: experimental, PMID 10535978
19. S-adenosyl-L-methionine + zymosterol => H+ + S-adenosyl-L-homocysteine + fecosterol (EC 2.1.1.41; RXN3O-178)
   enzyme: SAM:C-24 sterol methyltransferase, encoded by ERG6 (YML008C); Km zymosterol 62 µM; evidence: experimental, PMID 5354959, 9606964
20. fecosterol <=> episterol (EC 5.3.3.5; RXN3O-203)
   enzyme: C-8 sterol isomerase, encoded by ERG2 (YMR202W); evidence: experimental, PMID 1779709
21. episterol + oxygen + 2 ferrocytochrome b5 + 2 H+ => ergosta-5,7,24(28)-trien-3β-ol + 2 H2O + 2 ferricytochrome b5 (EC 1.14.19.20; RXN3O-218)
   enzyme: C-5 sterol desaturase, encoded by ERG3 (YLR056W); evidence: experimental, PMID 1864507
22. ergosta-5,7,24(28)-trien-3β-ol + oxygen + a reduced [NADPH-hemoprotein reductase] => ergosta-5,7,22,24(28)-tetraen-3-β-ol + 2 H2O + an oxidized [NADPH-hemoprotein reductase] (EC 1.14.19.41; RXN3O-227)
   enzyme: C-22 sterol desaturase, encoded by ERG5 (YMR015C); inhibited by carbon monoxide; evidence: experimental, PMID 8635732, 8543054
23. ergosta-5,7,22,24(28)-tetraen-3-β-ol + NADPH + H+ => ergosterol + NADP+ (EC 1.3.1.71; 1.3.1.71-RXN)
   enzyme: C-24 sterol reductase, encoded by ERG4 (YGL012W); evidence: experimental, PMID 12882006, 10722850

Genes (14): ERG20, ERG9, ERG1, ERG7, ERG24, ERG25, ERG26, ERG27, ERG6, ERG2, ERG3, ERG5, ERG4, ERG11

Identifier: PWY3O-31704
Pathway class: Sterol Biosynthesis
Linked pathways: isopentenyl diphosphate -> mevalonate pathway; dimethylallyl diphosphate -> mevalonate pathway
Evidence: author statement
References: PMID 8561481, 8552601, 12119386

Summary:
The ergosterol biosynthesis pathway is required for generation of a major constituent of the fungal plasma membrane, ergosterol [PMID 8561481]. This pathway is fungal-specific; plasma membranes of other organisms are composed predominantly of other types of sterol. However, the pathway is not universally present in fungi; for example, Pneumocystis carinii plasma membranes lack ergosterol [PMID 12531182]. In S. cerevisiae, some steps in the pathway are dispensible while others are essential for viability [PMID 8277826]. 

The ergosterol biosynthesis pathway has been the subject of intensive investigation as a target of antifungal drugs [PMID 11815273]. The major target of azole antifungal drugs is lanosterol 14-alpha demethylase, a member of the cytochrome P450 family known as Erg11 protein in many fungal species. Squalene epoxidase (Erg1p in S. cerevisiae) is the specific target of allylamine drugs such as terbinafine [PMID 14638499]. Mutations in the genes encoding these enzymes and others in the pathway, as well as alterations in the expression levels of the pathway constituents, can lead to antifungal drug resistance [PMID 11815273].
